LPL variant
KEGG variant 4023v1, Homo sapiens
Type: 
Gene: LPL  lipoprotein lipase

[Variations]
- mutation S447*; ClinVar: 1534; dbSNP: rs328

[Drugs that target it]
- Alipogene tiparvovec: D10843

[References]
- Fisher RM et al. Common variation in the lipoprotein lipase gene: effects on plasma lipids and risk of atherosclerosis. Atherosclerosis 135:145-59 (1997) PMID:9430364
